Putative amino acid ABC transporter complex
Organism: Escherichia coli K-12
Complex Portal accession: CPX-4450
Assembly: Heteropentamer

Transporter complex, predicted to import polar amino acids. Member of the ATP-binding cassette (ABC) superfamily of transporters, prokaryote-type (PK-type) subfamily.

Properties: ATP-binding cassette (ABC) transporters are integral membrane proteins that actively transport molecules across the lipid membrane against a concentration gradient, using the energy derived from the hydrolysis of ATP. ABC transporters are composed of two transmembrane domains (TMDs) which are the integral membrane proteins and two nucleotide binding domain (NBDs) proteins associated with the TMDs on one side of the membrane. The TMDs form the transport channel and consist of several membrane-spanning alpha-helices. The NBDs bind and hydrolyse ATP. ATP binding induces conformational changes in the NBDs, forcing them into closer contact and forming the characteristic nucleotide sandwich dimer. This then causes a conformational change in the TMDs which results in the opening of the transport channel. The PK-type ABC transporters are importers that require additional periplasmic binding proteins to recruit substrates from the extracellular space and deliver them to the core transporter. Typically each component in PK-type ABC transporters is a separate protein, arising from an individual gene in an operon coding for the complete transporter.

Gene Ontology: membrane (GO:0016020); ATP binding (GO:0005524); peptide transport (GO:0015833); peptide binding (GO:0042277); ATPase-coupled transmembrane transporter activity (GO:0042626); ATP-binding cassette (ABC) transporter complex, substrate-binding subunit-containing (GO:0055052)

Components:
1. yhdW (Putative amino-acid ABC transporter-binding protein YhdW, UniProt P45766), 1 copy
2. yhdX (Putative amino-acid ABC transporter permease protein YhdX, UniProt P45767), 1 copy
3. yhdY (Inner membrane amino-acid ABC transporter permease protein YhdY, UniProt P45768), 1 copy
4. yhdZ (Uncharacterized amino-acid ABC transporter ATP-binding protein YhdZ, UniProt P45769), 2 copies

EC: 3.6.3
Evidence: biological system reconstruction evidence based on inference from background scientific knowledge used in manual assertion (ECO:0005547)
References: PMID 18634750